Pathway: 1-deoxy-D-xylulose 5-phosphate biosynthesis
Organism: Mycobacterium tuberculosis (strain CDC 1551 / Oshkosh)

Class: Metabolic intermediate biosynthesis

Sub-pathway: 1-deoxy-D-xylulose 5-phosphate from D-glyceraldehyde 3-phosphate and pyruvate
Step 1 of 1: 1-deoxy-D-xylulose-5-phosphate synthase, gene dxs (MT2756), UniProt P9WNS2, EC 2.2.1.7
  D-glyceraldehyde 3-phosphate + pyruvate + H(+) = 1-deoxy-D-xylulose 5-phosphate + CO2 [RHEA:12605]
  Cofactors: Mg(2+), thiamine diphosphate
  Evidence for the pathway: by sequence model
